# SinR regulon

Organism: Bacillus amyloliquefaciens FZB42
Source: RegPrecise 3
Regulator type: Transcription factor
Regulation mode: repressor
Size: 19 genes in 3 operons
Method: comparative genomics reconstruction; positions are relative to the first gene's start codon

Regulated operons:
Operon epsA-epsB-epsC-epsD-epsE-epsF-epsG-epsH-epsI-epsJ-epsK-epsL-epsM-epsN-epsO
  Site: GTTCTTTAAAAAGAAC at -125 (score 6.3)
  epsA (RBAM_031670): Possible capsular polysaccharide biosynthesis protein
  epsB (RBAM_031660): Capsular polysaccharide biosynthesis protein
  epsC (RBAM_031650): Capsular polysaccharide biosynthesis protein
  epsD (RBAM_031640): Putative glycosyltransferase
  epsE (RBAM_031630): Family II glycosyltransferase/flagellar clutch
  epsF (RBAM_031620): Putative glycosyltransferase
  epsG (RBAM_031610): Putative transmembrane protein
  epsH (RBAM_031600): Glycosyltransferase
  epsI (RBAM_031590): Putative pyruvyl transferase
  epsJ (RBAM_031580): Putative glycosyltransferase involved in pellicle formation
  epsK (RBAM_031570): Uncharacterized membrane protein
  epsL (RBAM_031560): Sugar transferase
  epsM (RBAM_031550): Putative O-acetyltransferase involved in pellicle formation
  epsN (RBAM_031540): Putative pyridoxal phosphate-dependent aminotransferase
  epsO (RBAM_031530): Putative pyruvyl transferase
Operon slr
  Site: GTTCTTTTTAAAGAAC at -135 (score 6.3)
  slr (RBAM_031680): Transcriptional repressor of cell separation and motility/antirepressor of SinR
Operon yqxM-sipW-tasA
  Site: GTTCTTTAAAGAGAAC at -55 (score 6.1)
  yqxM (RBAM_022960): Lipoprotein for biofilm formation
  sipW (RBAM_022950): Signal peptidase SipW (EC 3.4.21.89), required for TasA secretion
  tasA (RBAM_022940): Stationary phase secreted protein TasA, major protein component of biofilm matrix

Biological process: Biofilm formation
Effector: SinI, antirepressor protein
Regulator family: XRE
Regulator locus tag: RBAM_022930
Regulog: SinR - Bacillales
